MNXR136824: propionaldoxime aldoxime dehydratase

Reaction: propane nitrile + H2O = Propionaldoxime
Not balanced or not checked.
Compounds:
- propane nitrile (MNXM12760; seedM:cpd16665)
- H2O (WATER; mnx:WATER), H2O, charge 0, SMILES [H]O[H]
- Propionaldoxime (MNXM21225; sabiorkM:20873), C3H7NO, charge 0, SMILES CC/C=N/O

The same reaction in each source database:
- ModelSEED rxn12229 (propionaldoxime aldoxime dehydratase; ALDOXIME-DEHYDRAT-RXN): propane aldoxime = H2O + propane nitrile
